Pathway: CMP-3-deoxy-D-manno-octulosonate biosynthesis
Organism: Pseudomonas syringae pv. tomato (strain ATCC BAA-871 / DC3000)

Class: Nucleotide-sugar biosynthesis

Sub-pathway: CMP-3-deoxy-D-manno-octulosonate from 3-deoxy-D-manno-octulosonate and CTP
Step 1 of 1: 3-deoxy-manno-octulosonate cytidylyltransferase, gene kdsB (PSPTO_3843), UniProt Q87YF7, EC 2.7.7.38
  3-deoxy-alpha-D-manno-oct-2-ulosonate + CTP = CMP-3-deoxy-beta-D-manno-octulosonate + diphosphate [RHEA:23448]
  Location: Cytoplasm
  Function: Activates KDO (a required 8-carbon sugar) for incorporation into bacterial lipopolysaccharide in Gram-negative bacteria.
  Evidence for the pathway: by sequence model
